phytol salvage pathway

Organisms with evidence: Arabidopsis thaliana
Source: PlantCyc 17.0

Reactions in order:
1. phytol + CTP => H+ + phytyl monophosphate + CDP (EC 2.7.1.182; RXN-7683)
   enzyme: phytol kinase [Arabidopsis thaliana], encoded by VTE5 (AT5G04490); evidence: PMID 16306049, 16361393. Note: The Arabidopsis thaliana mutant vte5-1 generate by ethylmethane sulfonate (EMS) mutagenesis was shown to be affected in tocopherol biosynthesis in the seeds of the mutant plants. This mutant was additionally shown to have elevated amounts of phytol. The Arabidopsis VTE5 gene was heterologously expressed in E. coli. Extracts of the transgenic bacterium converted phytol into its monophosphorylated form (phytolmonophosphate, PMP) only; no phytyl pyrophosphate was detected after addition of phytol to the extract, showing that the enzyme encoded by VTE5 is a phytol kinase. The enzyme exhibits highest activity in the presence of CTP as cosubstrate, while ATP and GTP do not support the phytol kinase reaction. Phytol kinase activity was detected in protein extracts of Arabidopsis thaliana leaves, more specifically in the chloroplast envelope membrane.
2. phytyl monophosphate + a nucleoside triphosphate => phytyl pyrophosphate + a nucleoside pyrophosphate (EC 2.7.4; RXN-7763)
   enzyme: phytyl-P kinase [Arabidopsis thaliana], gene not recorded; located in chloroplast membrane; evidence: PMID 16306049. Note: This enzymatic activity was detected in protein extracts of Arabidopsis thaliana leaves. The reaction was stimulated by addition of all four nucleotides (ATP, CTP, GTP and UTP) with the same efficiency (although GTP was slightly more effective). As the enzymatic activity appears to be associated with insoluble fractions, and therefore membranes, which corroborates the finding that this activity was detected in chloroplast envelope membranes.

Genes (1): VTE5

Identifier: PWY-5107
Pathway class: Diterpenoid Biosynthesis
Linked pathways: phytyl pyrophosphate -> vitamin E biosynthesis (tocopherols) -> phylloquinol biosynthesis; phytol -> chlorophyll a degradation I
References: PMID 16306049, 16361393

Summary:
General Information: During senescence chlorophyll is degraded by chlorophyllase. This results in the release of large amounts of chlorophyllide and phytol. Although the degradation pathway of chlorophyllide (see chlorophyll a degradation I) has been the subject of a number of studies, the fate of phytol is not so clear. It has been shown that chlorophyll degradation is linked to vitamin E biosynthesis (tocopherols) during senescence, prompting the hypothesis that phytol released from chlorophyll might be channeled into tocopherol synthesis via a salvage pathway. This view was further supported by the phenotype of the Arabidopsis phytol kinase mutant vte5-1. Blocking the first step of phytol salvage, the mutant seed tocopherol levels were reduced to 20% of the wild type[PMID 16361393]. Feeding experiments of Arabidopsis seedlings with radioactive phytol have indeed shown that, besides chlorophyll, free phytol is incorporated into tocopherol and a variety of undefined lipid esters [PMID 16306049]. Moreover, although it is unlikely that large amounts of phytol released from chlorophyll degradation be incorporated into phylloquinone, this compound was nevertheless identified as a product of phytol recycling along with the other lipid esters [PMID 16306049]. Enzymatic steps: Although both enzyme activities required for this pathway (phytol kinase and phytyl-P kinase activities) have been detected in plants, only the enzymes catalyzing the phytol kinase reaction has been isolated: a mutant involved in tocopherol biosynthesis in Arabidopsis (vte5-1) has been shown to be affected in phytyl-P formation. The gene affected by the mutation was subsequently shown to encode a protein with phytol kinase activity when heterologously expressed in E. coli[PMID 16361393].
